3',5'-cyclic AMP(in) + ATP + H2O = 3',5'-cyclic AMP(out) + ADP + phosphate + H(+)
Rhea reaction RHEA:66184

Left side:
- 3',5'-cyclic AMP [3',5'-cyclic AMP(1−)] (inside): CHEBI:58165; formula C10H11N5O6P, charge -1; SMILES Nc1ncnc2c1ncn2[C@@H]1O[C@@H]2COP(=O)([O-])O[C@H]2[C@H]1O
- ATP [ATP(4−)]: CHEBI:30616; formula C10H12N5O13P3, charge -4; SMILES Nc1ncnc2c1ncn2[C@@H]1O[C@H](COP(=O)([O-])OP(=O)([O-])OP(=O)([O-])[O-])[C@@H](O)[C@H]1O
- H2O [water]: CHEBI:15377; formula H2O, charge 0; SMILES O
Right side:
- 3',5'-cyclic AMP [3',5'-cyclic AMP(1−)] (outside): CHEBI:58165; formula C10H11N5O6P, charge -1; SMILES Nc1ncnc2c1ncn2[C@@H]1O[C@@H]2COP(=O)([O-])O[C@H]2[C@H]1O
- ADP [ADP(3−)]: CHEBI:456216; formula C10H12N5O10P2, charge -3; SMILES Nc1ncnc2c1ncn2[C@@H]1O[C@H](COP(=O)([O-])OP(=O)([O-])[O-])[C@@H](O)[C@H]1O
- phosphate [hydrogenphosphate]: CHEBI:43474; formula HO4P, charge -2; SMILES O=P([O-])([O-])O
- H(+) [hydron]: CHEBI:15378; formula H, charge 1; SMILES [H+]
Reaction SMILES (left to right): NC1=C2N=CN([C@@H]3O[C@@H]4COP(=O)([O-])O[C@H]4[C@H]3O)C2=NC=N1.NC1=NC=NC2=C1N=CN2[C@@H]1O[C@H](COP(=O)([O-])OP(=O)([O-])OP(=O)([O-])[O-])[C@@H](O)[C@H]1O.[H]O[H]>>NC1=C2N=CN([C@@H]3O[C@@H]4COP(=O)([O-])O[C@H]4[C@H]3O)C2=NC=N1.NC1=NC=NC2=C1N=CN2[C@@H]1O[C@H](COP(=O)([O-])OP(=O)([O-])[O-])[C@@H](O)[C@H]1O.O=P([O-])([O-])O.[H+]
Status: approved, transport across a membrane, chemically balanced.

Enzymes curated in Swiss-Prot (8 proteins, 4 organisms):
- Homo sapiens (Human): ABCC4, ATP-binding cassette sub-family C member 4 (O15439; physiological direction left-to-right; experimental; PMID:11856762, PMID:38886124, PMID:40138312); ABCC5, ATP-binding cassette sub-family C member 5 (O15440; physiological direction left-to-right; experimental; PMID:10893247, PMID:12637526, PMID:12695538); ABCC11, ATP-binding cassette sub-family C member 11 (Q96J66; physiological direction left-to-right; experimental; PMID:12764137, PMID:15537867)
- Bos taurus (Bovine): ABCC4, ATP-binding cassette sub-family C member 4 (A0AAA9T569; by similarity)
- Mus musculus (Mouse): Abcc4, ATP-binding cassette sub-family C member 4 (E9Q236; physiological direction left-to-right; by similarity); Abcc5, ATP-binding cassette sub-family C member 5 (Q9R1X5; physiological direction left-to-right; by similarity)
- Rattus norvegicus (Rat): Abcc4, ATP-binding cassette subfamily C member 4 (F1M3J4; physiological direction left-to-right; by similarity); Abcc5, ATP-binding cassette sub-family C member 5 (Q9QYM0; physiological direction left-to-right; by similarity)

Literature: PMID:15537867, PMID:12764137, PMID:10893247
